eya1 expression, inhibited leads to Increase, Cell death
Key event relationship 2439, AOP-Wiki
Upstream event: eya1 expression, inhibited
Downstream event: Increase, Cell death

Taxa (evidence): zebrafish (high)
Life stages: Embryo (high)
Sex: Unspecific (high)

Part of:
- GSK3beta inactivation leading to increased mortality via defects in developing inner ear (AOP 410)

Description:
Zebrafish Eya1 has a role in regulating apoptosis within developing otic vesicle. In mammals Eya1 dephosphorylates histone variant H2AX and thereby affects DNA repair and cell survival (Cook et al., 2009).

Weight of evidence:
Zebrafish eya1 has a role in development of the cristae, statoacoustic ganglia, and lateral line system. Primary consequence of loss of eya1 function in the zebrafish embryo is premature apoptosis in precursors to these structures. Apoptosis has also resulted from loss of eya gene function in Drosophila and mouse (Bonini et al., 1993; Xu et al., 1999), these findings may reflect a general mechanism of suppression of apoptosis by Eya proteins. Evidence also indicates a role of Eya protein in regulating genes controlling precursor cell proliferation and survival during mammalian organogenesis (Li et al., 2003).

Biological plausibility:
Zebrafish Eya1 has a role in regulating apoptosis within developing otic vesicle. In mammals Eya1 dephosphorylates histone variant H2AX and thereby affects DNA repair and cell survival (Cook et al., 2009).
- Increased levels of apoptosis occur in the migrating primordia of the posterior lateral line in dog (the zebrafish mutation dog-eared that is defective in formation of the inner ear and lateral line sensory systems) embryos and as well as in regions of the developing otocyst that are mainly fated to give rise to sensory cells of the cristae. Because of the large number of apoptotic cells observed within the otic vesicle of dog mutants, it has been proposed that eya1 could act as a suppressor of apoptosis (Kozlowski et al., 2005). Eya1 could be required to prevent apoptosis in the hair cell lineage, whereas it could have opposite actions in the neuronal lineage (Bricaud et al., 2006).
- With loss of eya1 function in the eye primordium of Drosophila, the eye progenitor cells die by programmed cell death early in the differentiation process (Sahly et al., 1999).
- Ectopic cell death in the developing otic vesicle is not restricted to prospective crista cells in the lateral wall. Acridine orange staining of dog embryos and wild-type siblings at several times during development revealed that cell death can occur throughout the dog otic vesicle. Ectopic cell death throughout the otic vesicle is the likely cause of the smaller otic vesicles observed in dog embryos during embryogenesis (Kozlowski et al., 2005).
- By 55 hpf, the expression of crista-specific genes is severely reduced or absent in dog embryos and crista sensory hair cell bundles are absent at 72 hpf, suggesting that they have failed to differentiate (Whitfield et al., 2002).

Empirical evidence:
No Data.

Uncertainties and inconsistencies:
No Data.

Known modulating factors:
No Data.

Quantitative understanding:
No Data.

Response-response relationship:
No Data.

Time scale:
Zebrafish morphological defects of the otic vesicle are first obvious at 48 hpf, some 38 h after the onset of eya1 expression in the preplacodal domain, and 24 h after increased apoptosis is observed. By 48 hpf, otic vesicles of the weakest dog phenotypic class are slightly smaller and more oblong in shape than wild-type siblings. As the phenotypic severity increases, dog otic vesicles are less round at the anterior end, developing an indented or folded appearance. By 72 hpf, dog otic vesicles are visibly smaller than those of wild-type siblings and distortion of the anterior end of the vesicle is more pronounced. At 96 hpf, otic vesicles of the severe phenotypic class are significantly smaller than wild- type siblings and have a narrow, cylindrical appearance (Kozlowski et al., 2005).

Feedback loops:
No Data.

Taxonomic applicability:
Evidence was provided for zebrafish (Kozlowski et al., 2005; Sahly et al., 1999), other vertebrates and Drosophila (Li et al., 2003; Zimmerman et al., 1997) and mammals (Li et al., 2003).

References:
Bever, M. M., & Fekete, D. M. (1999). Ventromedial focus of cell death is absent during development of Xenopus and zebrafish inner ears. Journal of Neurocytology, 28(10–11), 781–793. https://doi.org/10.1023/a:1007005702187
Bonini, N. M., Leiserson, W. M., & Benzer, S. (1993). The eyes absent gene: Genetic control of cell survival and differentiation in the developing Drosophila eye. Cell, 72(3), 379–395. https://doi.org/10.1016/0092-8674(93)90115-7
Bricaud, O., Leslie, A. C., & Gonda, S. (2006). Development/Plasticity/Repair The Transcription Factor six1 Inhibits Neuronal and Promotes Hair Cell Fate in the Developing Zebrafish (Danio rerio) Inner Ear. Journal of Neuroscience, 26(41), 10438–10451. https://doi.org/10.1523/JNEUROSCI.1025-06.2006
Cook, P. J., Ju, B. G., Telese, F., Wang, X., Glass, C. K., & Rosenfeld, M. G. (2009). Tyrosine dephosphorylation of H2AX modulates apoptosis and survival decisions. Nature, 458(7238), 591–596. https://doi.org/10.1038/nature07849
Kozlowski, D. J., Whitfield, T. T., Hukriede, N. A., Lam, W. K., & Weinberg, E. S. (2005). The zebrafish dog-eared mutation disrupts eya1, a gene required for cell survival and differentiation in the inner ear and lateral line. Developmental Biology, 277(1), 27–41. https://doi.org/10.1016/j.ydbio.2004.08.033
Li, X., Oghi, K. A., Zhang, J., Krones, A., Bush, K. T., Glass, C. K., Nigam, S. K., Aggarwal, A. K., Maas, R., Rose, D. W., & Rosenfeld, M. G. (2003). Eya protein phosphatase activity regulates Six1-Dach-Eya transcriptional effects in mammalian organogenesis. Nature, 426(6964), 247–254. https://doi.org/10.1038/nature02083
Rebay, I., Silver, S. J., & Tootle, T. L. (2005). New vision from Eyes absent: Transcription factors as enzymes. Trends in Genetics, 21(3), 163–171. https://doi.org/10.1016/j.tig.2005.01.005
Sahly, I., Andermann, P., & Petit, C. (1999). The zebrafish eya1 gene and its expression pattern during embryogenesis. Development Genes and Evolution, 209(7), 399–410. https://doi.org/10.1007/s004270050270
Tadjuidje, E., & Hegde, R. S. (2013). The Eyes Absent proteins in development and disease. Cellular and Molecular Life Sciences, 70(11), 1897–1913. https://doi.org/10.1007/s00018-012-1144-9
Whitfield, T. T., Riley, B. B., Chiang, M. Y., & Phillips, B. (2002). Development of the zebrafish inner ear. Developmental Dynamics, 223(4), 427–458. https://doi.org/10.1002/dvdy.10073
Xu, P. X., Adams, J., Peters, H., Brown, M. C., Heaney, S., & Maas, R. (1999). Eya1-deficient mice lack ears and kidneys and show abnormal apoptosis of organ primordia. Nature Genetics, 23(1), 113–117. https://doi.org/10.1038/12722
Zimmerman, J. E., Bui, Q. T., Kur Steingrimsson, E. [, Nagle, D. L., Fu, W., Genin, A., Spinner, N. B., Copeland, N. G., Jenkins, N. A., Bucan, M., & Bonini, N. M. (1997). Cloning and Characterization of Two Vertebrate Homologs of the Drosophila eyes absent Gene. Development, 124(23), 4819–4826.